Pathway figure: Protein-protein interaction analysis based on STRING with an interaction confidence score (0.400)
Paper: Paternal Resistance Training Induced Modifications in the Left Ventricle Proteome Independent of Offspring Diet. Ivo Vieira de Sousa Neto, et al. Oxid Med Cell Longev. 2020;2020:5603580. PMC7218999, Figure 7
Possible Homo sapiens genes, matched automatically to the figure's text: MCCC1, SUCLG1, NDUFS7, MT-CO2, PKM, TKT, PDK2, AKR1B1, GLO1, RPS3, SUMO1, UBA52, NUCLEOLIN, PURB

Caption: Protein-protein interaction analysis based on STRING with an interaction confidence score (0.400). SFO-HF: offspring from sedentary fathers exposed to high-fat diet; TFO-HF: offspring from trained fathers exposed to high-fat diet. STRING analysis for differentially abundant proteins upregulated in the analysis (TFO-HF : SFO-HF). Red highlighted nodes are related to metabolic processes including oxidative stress protection, glycolysis pathway, mitochondrial respiratory chain, and fatty acid metabolism proteins (a) and to translation, nucleosome assembly, and transcription regulation (b).
